BBS2: innate immunity interactions
Curated in InnateDB. Organism: Homo sapiens.

- BBS2 interacts with MDFI (physical association). two hybrid, PMID 25416956
- BBS2 interacts with PSME3 (physical association). two hybrid, PMID 25416956
- BBS2 interacts with RBPMS (physical association). two hybrid, PMID 25416956